Organism: Homo sapiens
Source: HGNC, functional category of intercellular communication
Parent category: secreted peptidase

Members (7):
- ADAMTSL1, ADAMTSL2, ADAMTSL3, ADAMTSL4, ADAMTSL5, PAPLN, THSD4

Category: adamts like